Cdt1 (MGI:MGI:1914427)
Organism: Mus musculus
Type: Gene Ontology causal activity model

Annotated activities:
- Cdt1 acts causally upstream of or within regulation of nuclear cell cycle DNA replication [PMID 11850834]
Other statements:
- Cdt1 (located in nucleus) [PMID 24217620]